A biotransformation pathway from the community package package
2,4,6-Trichlorophenol (2,4,6-TCP) is a chlorinated aromatic compound widely used as an antiseptic, glue, leather, and wood preservative, antimildew agent, water chlorinator, organic solvent, and in the synthesis of various agricultural chemicals. 2,4,6-TCP has been classified as an extremely toxic, mutagenic, and carcinogenic compound due to the C-Cl bond position relative to the -OH group. This makes it recalcitrant to biodegradation and leads to its interference in mitochondrial oxidative phosphorylation through the inhibition of cytochrome P450-dependent mixed-function oxidases.
This chemical enters the environment through several routes, like industrial waste, insecticides, or the degradation of complex chlorinated hydrocarbons. In the environment, 2,4,6-TCP has been quantified in groundwater with about 91.3 ppb, in surface waters in Canada with up to 30 ppb, and in drinking waters of the USA, Finland, and Canada with about 0.014-0.7 ppb. Its occurrence has also been extensively recorded. In China, 54.4% of the 600 sampled sites in seven major watersheds and three drainage areas showed contamination of 2,4,6-TCP. Mukherjee et al, 2022
Certain bacterial species, Cupriavidus necator JMP134, for example, have demonstrated the ability to degrade 2,4,6-TCP through enzymatic pathways. C. necator JMP134 is encoded by the tcp genes. These genes are located in a genetic context, tcpRXABCYD, which resembles a putative catabolic operon.

2,4,6-TCP monooxygenase preforms a hydroxylation of 2,4,6-TCP to form 2,6-dichlorohydroquinone. The monooxygenase further hydroxylates, leading to 6-chlorohydroxyquinol, making it ready for ring cleavage. A dioxygenase cleaves the aromatic ring structure, making 6-chlorohydroxyquinol convert to 2-chloromaleylacetate. Maleylacetate reductase converts 2-chloromaleylacetate to maleylacetate by dechlorination and reduction. The reductase also converts maleylacetate to 3-oxoadipic acid, which enters the central metabolic pathways. Sanchez et al, 2007

Author:
Eve Holl, Manchester University
4/18/2025

Transformation steps:
1. 2,4,6-Trichlorophenol (2,4,6-TCP) (C1=C(C(=C(C=C1Cl)Cl)O)Cl) => 2,6-Dichlorohydroquinone (DiCH) (C1=C(C(=C(C=C1O)Cl)O)Cl)
2. 2,6-Dichlorohydroquinone (DiCH) (C1=C(C(=C(C=C1O)Cl)O)Cl) => C1=C(C(=C(C=C1O)O)O)Cl
3. C1=C(C(=C(C=C1O)O)O)Cl => 2-Chloromaleylacetate (C(=C(/C(=O)[O-])\Cl)/C(=O)CC(=O)[O-])
4. 2-Chloromaleylacetate (C(=C(/C(=O)[O-])\Cl)/C(=O)CC(=O)[O-]) => C(=C/C(=O)O)/C(=O)CC(=O)O
5. C(=C/C(=O)O)/C(=O)CC(=O)O => C(CC(=O)O)C(=O)CC(=O)O

Pathway: Biodegradation Pathway Assignment: 2,4,6-trichlorophenol (enviPath, community package).